Kölliker’s organ-supporting cells and cochlear auditory development
Kölliker’s organ-supporting cells and cochlear auditory development. Jianyong Chen, et al. Front Mol Neurosci. 2022;15:1031989. PMC9592740, F2

The proposed signal pathway diagram of the molecular mechanism of Kölliker’s organ-supporting cells degeneration and trans-differentiation. It is shown that Col family genes on KO 3 and the PI3K-Akt signaling pathway are presumed to regulate the dynamic balance of proliferation and apoptosis in Kölliker’s organ-supporting cells, and also the Col family genes in the KO 0 regulate the autophagy of these apoptotic proteins and cellular debris and provide the energy required to promote the apoptotic process. In addition, it has been proposed that the PI3K-Akt-mTOR signaling pathway may be one of the underlying mechanisms to induce the differentiation process of Kölliker’s organ-supporting cells to hair cells. IHC, inner hair cells; KO 0, Cluster 0 of Kölliker’s organ-supporting cells; KO 3, Cluster 3 of Kolliker’s organ-supporting cells.

Candidate Homo sapiens genes, from OCR of the figure and alias matching: RPS16, COL4A2, JUN, CTSK, COL6A2, MTOR, GER, IRX1, BCAM, APOE, SGK1
Candidate Mus musculus genes, from OCR of the figure and alias matching: Rps16, Col4a2, Jun, Ctsk, Col6a2, Mtor, Irx1, Bcam, Apoe, Sgk1
